Peptidoglycan degradation in Vibrio campbellii (strain ATCC BAA-1116)

Class: Cell wall degradation

Member: Murein peptide amidase A, gene mpaA (VIBHAR_07057), UniProt A7N805, EC 3.4.17.-
  L-alanyl-gamma-D-glutamyl-meso-2,6-diaminopimelate + H2O = L-alanyl-D-glutamate + meso-2,6-diaminopimelate [RHEA:28398] PMID:22970852
  Cofactors: Zn(2+)
  Location: Cytoplasm
  Evidence for the pathway: curator inference (PMID:22970852)
